Pathway figure: Integrated in silico and in vitro evaluation of Camellia sinensis phytosomes in estrogen receptor-positive breast cancer
Paper: Integrated in silico and in vitro evaluation of Camellia sinensis phytosomes in estrogen receptor-positive breast cancer. Kunal Bhattacharya, et al. Sci Rep. 2026;16(NA). PMC13234134, F4
Text mining of the figure suggests these Homo sapiens genes: CYP3A4, ESR1, CYP1A1, HIF1A, AR, CYP19A1, MDM2, CTNNB1

Caption: Interaction network of Camellia sinensis phytocompounds with hub genes and regulated pathways
